Coenzyme A biosynthesis in Mycobacterium bovis (strain ATCC BAA-935 / AF2122/97)

Class: Cofactor biosynthesis

Sub-pathway: CoA from (R)-pantothenate
Step 1 of 5: Pantothenate kinase, gene coaA (BQ2027_MB1122C), UniProt P63811, EC 2.7.1.33
  (R)-pantothenate + ATP = (R)-4'-phosphopantothenate + ADP + H(+) [RHEA:16373]
  Location: Cytoplasm
Step 1 of 5: Type III pantothenate kinase, gene coaX (BQ2027_MB3630C), UniProt Q7TW42, EC 2.7.1.33
  (R)-pantothenate + ATP = (R)-4'-phosphopantothenate + ADP + H(+) [RHEA:16373]
  Cofactors: NH4(+), K(+)
  Location: Cytoplasm
  Evidence for the pathway: by sequence model
Step 2 of 5: Coenzyme A biosynthesis bifunctional protein CoaBC, gene coaBC (BQ2027_MB1426), UniProt P67734, EC 4.1.1.36, 6.3.2.5
  N-[(R)-4-phosphopantothenoyl]-L-cysteine + H(+) = (R)-4'-phosphopantetheine + CO2 [RHEA:16793]
  (R)-4'-phosphopantothenate + L-cysteine + CTP = N-[(R)-4-phosphopantothenoyl]-L-cysteine + CMP + diphosphate + H(+) [RHEA:19397]
  Cofactors: Mg(2+), FMN
  Function: Catalyzes two sequential steps in the biosynthesis of coenzyme A. In the first step cysteine is conjugated to 4'-phosphopantothenate to form 4-phosphopantothenoylcysteine. In the second step the latter compound is decarboxylated to form 4'-phosphopantotheine.
  Evidence for the pathway: by sequence model
Step 3 of 5: Coenzyme A biosynthesis bifunctional protein CoaBC, gene coaBC (BQ2027_MB1426), UniProt P67734, EC 4.1.1.36, 6.3.2.5
  N-[(R)-4-phosphopantothenoyl]-L-cysteine + H(+) = (R)-4'-phosphopantetheine + CO2 [RHEA:16793]
  (R)-4'-phosphopantothenate + L-cysteine + CTP = N-[(R)-4-phosphopantothenoyl]-L-cysteine + CMP + diphosphate + H(+) [RHEA:19397]
  Cofactors: Mg(2+), FMN
  Evidence for the pathway: by sequence model
Step 4 of 5: Phosphopantetheine adenylyltransferase, gene coaD (BQ2027_MB2989C), UniProt P0A531, EC 2.7.7.3
  (R)-4'-phosphopantetheine + ATP + H(+) = 3'-dephospho-CoA + diphosphate [RHEA:19801]
  Cofactors: Mg(2+)
  Location: Cytoplasm
  Function: Reversibly transfers an adenylyl group from ATP to 4'-phosphopantetheine, yielding dephospho-CoA (dPCoA) and pyrophosphate.
  Evidence for the pathway: by sequence model
Step 5 of 5: Dephospho-CoA kinase, gene coaE (BQ2027_MB1657), UniProt P63827, EC 2.7.1.24
  3'-dephospho-CoA + ATP = ADP + CoA + H(+) [RHEA:18245]
  Location: Cytoplasm
  Function: Catalyzes the phosphorylation of the 3'-hydroxyl group of dephosphocoenzyme A to form coenzyme A.
  Evidence for the pathway: by sequence model
